(2R)-2-methylacyl-CoA (Homo sapiens): relations recorded in HumanCyc
The pairs below are inferred automatically from reactions and complexes. Any citations are for those, not for the pair itself.

(2R)-2-methylacyl-CoA is produced from (2S)-2-methylacyl-CoA.
(2R)-2-methylacyl-CoA is used to produce (2S)-2-methylacyl-CoA.